Pathway: Secondary metabolite biosynthesis
Organism: Manihot esculenta (Cassava) (Jatropha manihot)

Class: Secondary metabolite biosynthesis

Member: Valine N-monooxygenase 1, gene CYP79D1, UniProt Q9M7B8, EC 1.14.14.38, 1.14.14.39
  L-valine + 2 reduced [NADPH--hemoprotein reductase] + 2 O2 = (E)-2-methylpropanal oxime + 2 oxidized [NADPH--hemoprotein reductase] + CO2 + 3 H2O + 2 H(+) [RHEA:28606] PMID:10636899
  L-valine + reduced [NADPH--hemoprotein reductase] + O2 = N-hydroxy-L-valine + oxidized [NADPH--hemoprotein reductase] + H2O + 2 H(+) [RHEA:30491] PMID:10636899
  N-hydroxy-L-valine + reduced [NADPH--hemoprotein reductase] + O2 = N,N-dihydroxy-L-valine + oxidized [NADPH--hemoprotein reductase] + H2O + H(+) [RHEA:30495] PMID:10636899
  L-isoleucine + 2 reduced [NADPH--hemoprotein reductase] + 2 O2 = (1E,2S)-2-methylbutanal oxime + 2 oxidized [NADPH--hemoprotein reductase] + CO2 + 3 H2O + 2 H(+) [RHEA:28602] PMID:10636899
  L-isoleucine + reduced [NADPH--hemoprotein reductase] + O2 = N-hydroxy-L-isoleucine + oxidized [NADPH--hemoprotein reductase] + H2O + 2 H(+) [RHEA:30479] PMID:10636899
  N-hydroxy-L-isoleucine + reduced [NADPH--hemoprotein reductase] + O2 = N,N-dihydroxy-L-isoleucine + oxidized [NADPH--hemoprotein reductase] + H2O + H(+) [RHEA:30483] PMID:10636899
  Cofactors: heme
  Regulation: Inhibited by tetcyclasis but not by 1-aminobenzotriazole (ABT).
  Location: Microsome membrane; Single-pass type II membrane protein
  Function: Involved in the biosynthesis of the cyanogenic glucosides linamarin and lotaustralin. Can use L-valine or L-isoleucine as substrate, but not L-leucine, L-phenylalanine, L-tyrosine, D-valine or D-isoleucine (PubMed:10636899, PubMed:15630626). Catalyzes multi-step reactions starting with two successive N-hydroxylations using L-valine and L-isoleucine as substrates leading to the formation of N,N-dihydroxy-L-valine and N,N-dihydroxy-L-isoleucine, respectively; following spontaneous reactions lead to the production of (E)-2-methylpropanal oxime and (1E,2S)-2-methylbutanal oxime, respectively (PubMed:10636899).
  Evidence for the pathway: experimental (PMID:10636899)
